BEAN1 (Homo sapiens): relations recorded in Comparative Toxicogenomics Database
Pathway Commons computed the links between genes from records about chemicals. Many just mean that two genes share a chemical or a treatment in the cited papers.

BEAN1 has its expression controlled by NOG [PMID 27188386].
BEAN1 is affected by 2-palmitoylglycerol [PMID 37199045]; 5-fluorouracil [PMID 15352031]; N(alpha)-methyl-L-tryptophan [PMID 31054353]; Resveratrol [PMID 23557933]; S-(1,2-dichlorovinyl)-L-cysteine [PMID 35811015]; aflatoxin B1 [PMID 27153756]; benzo[a]pyrene [PMID 27901495]; bisphenol A [PMID 31601247]; cyclosporin A [PMID 25562108]; dorsomorphin [PMID 27188386]; fulvestrant [PMID 31601247]; isotretinoin [PMID 20436886]; lead(0) [PMID 28903495]; lipopolysaccharide [PMID 35811015]; nickel atom [PMID 24768652]; silicon dioxide [PMID 23806026]; sodium arsenite [PMID 28589171]; trichostatin A [PMID 26705709, 27188386]; tris(2-butoxyethyl) phosphate [PMID 29024780]; valproic acid [PMID 29154799].